One subsystem of Richards2016 - Genome-scale metabolic reconstruction of Methanococcus maripaludis (iMR539) (BioModels BIOMD0000001099), a genome-scale metabolic model of Methanococcus maripaludis: 1 reaction and 7 genes.

1. DNA replication
   -> DNA replication  (cytosol)
   Genes: (MMP0402 or MMP1397) and MMP1516 and MMP0594 and MMP0956 and MMP1286 and MMP0970

Subsystem: DNA-Replication